MNXR166755: reaction in the MetaNetX namespace

Reaction: 2 oxidized [2Fe-2S]-[ferredoxin] + L-glutamate + H2O = 2 reduced [2Fe-2S]-[ferredoxin] + 2-oxoglutarate + NH4(+)
Not balanced or not checked.
Compounds:
- oxidized [2Fe-2S]-[ferredoxin] (MNXM1089881; rheaG:10000)
- L-glutamate (MNXM741173; chebi:29985), C5H8NO4, charge -1, SMILES [NH3+][C@@H](CCC(=O)[O-])C(=O)[O-]
- H2O (WATER; mnx:WATER), H2O, charge 0, SMILES [H]O[H]
- reduced [2Fe-2S]-[ferredoxin] (MNXM1089882; rheaG:10001)
- 2-oxoglutarate (MNXM1368744; chebi:16810), C5H4O5, charge -2, SMILES O=C([O-])CCC(=O)C(=O)[O-]
- NH4(+) (MNXM729302; chebi:28938), H4N, charge 1, SMILES [H][N+]([H])([H])[H]

The same reaction in each source database:
- Rhea 32191: 2 oxidized [2Fe-2S]-[ferredoxin] + L-glutamate + H2O = 2 reduced [2Fe-2S]-[ferredoxin] + 2-oxoglutarate + NH4(+) + 2 H(+)
